A glycan

[Properties]
- Mass: 1201.1 (Cer)
- Composition: (Gal)3 (Glc)1 (GlcNAc)2 (LFuc)1 (Cer)1

[Classification]
- Glycan epitopes [br08111.html]

The glycan described above: V4Fuc-Lc6-Cer
KEGG glycan G02886
Also called: (Gal)3 (Glc)1 (GlcNAc)2 (LFuc)1 (Cer)1

[Cross-references]
- CCSD
- GlyTouCan: G62571UK
- JCGGDB: JCGG-STR025670
- GlycoEpitope: EP0007
